Dethiobiotin synthetase (BIO4, YNR057C, UniProt P53630); also called DTB synthetase, Dethiobiotin synthase, DTBS

Organism: Saccharomyces cerevisiae S288C
EC: 6.3.3.3
General function: Involved in magnesium ion binding
Specific function: ATP + 7,8-diaminononanoate + CO(2) = ADP + phosphate + dethiobiotin

Pathways
Biotin Biosynthesis (PW002380); Biotin metabolism (ec00780)

Reactions
Diaminopimelic acid + Adenosine triphosphate + Carbon dioxide => ADP + phosphate + hydron + Dethiobiotin
7,8-diaminononanoic acid + Adenosine triphosphate + Carbon dioxide <=> Dethiobiotin + phosphate + hydron + ADP

Metabolites
Dethiobiotin; 7,8-diaminononanoic acid; Adenosine triphosphate; hydron; phosphate; Carbon dioxide; ADP; Diaminopimelic acid

Gene Ontology
Function: catalytic activity; cyclo-ligase activity; ligase activity; ligase activity, forming carbon-nitrogen bonds; dethiobiotin synthase activity; binding; nucleoside binding; purine nucleoside binding; adenyl nucleotide binding; adenyl ribonucleotide binding; ATP binding; ion binding; cation binding; metal ion binding; magnesium ion binding
Process: metabolic process; vitamin metabolic process; water-soluble vitamin metabolic process; biotin metabolic process; biotin biosynthetic process; small molecule metabolic process

References
PMID 10333520, PMID 9169873, PMID 17322287